cGAS-STING pathway and metabolic reprogramming
The cGAS-STING pathway: a therapeutic target in diabetes and its complications. Wenjie He, et al. Burns Trauma. 2024;12(NA). PMC10838060, F7

cGAS-STING pathway and metabolic reprogramming. Metabolic reprogramming in macrophages is centered on two TCA cycle breakpoints, namely the cis-aconitate withdrawal point when succinate ACDO1 activity is elevated and IDH is blocked, enabling the conversion of cis-aconitate into itaconic acid. The antimicrobial properties of itaconic acid and its role as a pro-inflammatory mediator are well-established. It can also inhibit STING activation via Nrf2. Additionally, itaconic acid acts as an inhibitor of succinate dehydrogenase, preventing the conversion of succinate into fumarate. This hinders glycolysis as the primary energy metabolism of M1 via HIF-α, which is less efficient than OXPHOS in M2. STING-IFN activation in M2 leads to its reprogramming to M1, but this process can be inhibited by PDK2/4 deficiency, which also rescues obesity-associated insulin resistance. LPS Lipopolysaccharide, TLR Toll-like receptor, CoA acetyl coenzyme A, IDH isocitrate dehydrogenase, M1 pro-inflammatory macrophages, ACOD1 aconitate decarboxylase 1, Nrf2 nuclear factor erythroid 2-related factor 2, STING stimulator of interferon genes, PARPi PARP inhibitor, IFN interferon, M2 anti-inflammatory macrophages, HIF-α hypoxia-inducible factor -α, PDK2/4 pyruvate dehydrogenase kinase 2/4, OXHPOS oxidative phosphorylation, SDH succinate dehydrogenase, cGAS-STING cyclic GMP-AMP synthase-stimulator of interferon genes

Automatic matches of the figure's words to Homo sapiens gene names (unchecked): ACOD1, PDK2, PDK4
